a cis,cis-delta17,29-3-hydroxyC48:2-[acp] (cpd28407) in ModelSEED biochemistry

formula C62H116N3O10PR2S, charge 0; SMILES *[NH2+][C@@H](COP(=O)([O-])OCC(C)(C)[C@@H](O)C(=O)NCCC(=O)NCCSC(=O)C[C@H](O)CCCCCCCCCCCCC/C=C\CCCCCCCCCC/C=C\CCCCCCCCCCCCCCCCCC)C(*)=O

Synonyms: a cis,cis-delta 17,29-3-hydroxy C48:2-[acyl-carrier-protein]; cis-cis-D17-29-3-hydroxyC48-2-ACPs

MetaCyc cis-cis-D17-29-3-hydroxyC48-2-ACPs

Formed in:
- NADPH + H+ + a cis,cis-delta17,29-3-oxo-C48:2-[acp] <=> NADP + a cis,cis-delta17,29-3-hydroxyC48:2-[acp] (rxn26695, EC 1.1.1.100)
Consumed in:
- a cis,cis-delta17,29-3-hydroxyC48:2-[acp] <=> H2O + a trans-delta2-cis,cis-delta17,29-C48:3-[acp] (rxn26697, EC 4.2.1.M2)